Global Profiling of N-Glycoproteins and N-Glycans in the Diatom Phaeodactylum tricornutum
Global Profiling of N-Glycoproteins and N-Glycans in the Diatom Phaeodactylum tricornutum. Xihui Xie, et al. Front Plant Sci. 2021;12:779307. PMC8678454, F7

Proposed protein N-glycosylation pathway and relevant N-glycoproteins in P. tricornutum. ALG12, asparagine-linked glycosyltransferase 12; OST, oligosaccharyltransferase complex; STT3, staurosporine and temperature-sensitive 3; UGGT, UDP-glucose: glycoprotein glucosyltransferase; CRT, calreticulin; GS I/II, glucosidase I/II; ERQC, ER quality control; EDEM, ER degradation-enhancing α-mannosidase-like protein; ERAD, ER-associated degradation; NEF, nucleotide exchange factor; Hsp70G, Heat shock protein 70 G; BiP, binding protein; GRP94, glucose regulating protein 94; PDI, protein disulfide isomerase; Hsp70A, Heat shock protein 70 A; Hsp90, Heat shock protein 90; Ubx, ubiquitin regulatory X; FucT, core α-1,3-fucosyltransferase.

Possible Homo sapiens genes, matched automatically to the figure's text: ALG12, INS, TH
